# Anti-HDAC2 complex

Organism: Homo sapiens
Source: CORUM
Purification: anti bait coimmunoprecipitation; chromatography technology
Reference: PMID 12493763

Since the authors did not specify SIN3, we used isoform SIN3A.

Subunits (17):
- CHD3 (chromodomain helicase DNA binding protein 3): Chromodomain-helicase-DNA-binding protein 3
- CHD4 (chromodomain helicase DNA binding protein 4): Chromodomain-helicase-DNA-binding protein 4
- GSE1 (Gse1 coiled-coil protein): Genetic suppressor element 1
- GTF2I (general transcription factor IIi): General transcription factor II-I
- HDAC1 (histone deacetylase 1): Histone deacetylase 1
- HDAC2 (histone deacetylase 2): Histone deacetylase 2
- HMG20B (high mobility group 20B): SWI/SNF-related matrix-associated actin-dependent regulator of chromatin subfamily E member 1-related
- KDM1A (lysine demethylase 1A): Lysine-specific histone demethylase 1A
- MTA1 (metastasis associated 1): Metastasis-associated protein MTA1
- MTA2 (metastasis associated 1 family member 2): Metastasis-associated protein MTA2
- PHF21A (PHD finger protein 21A): PHD finger protein 21A
- RBBP4 (RB binding protein 4, chromatin remodeling factor): Histone-binding protein RBBP4
- RBBP7 (RB binding protein 7, chromatin remodeling factor): Histone-binding protein RBBP7
- RCOR1 (REST corepressor 1): REST corepressor 1
- SIN3A (SIN3 transcription regulator family member A): Paired amphipathic helix protein Sin3a
- ZMYM2 (zinc finger MYM-type containing 2): Zinc finger MYM-type protein 2
- ZMYM3 (zinc finger MYM-type containing 3): Zinc finger MYM-type protein 3

Functions: nucleus; DNA topological change; protein deacetylation; negative regulation of DNA-templated transcription; chromosome organization
Disease: XFIM (ZMYM3) is involved in X-linked mental retardation.
